EC 4.1.1.23: orotidine-5'-phosphate decarboxylase (BRENDA) (part 2 of 6)
Reaction: orotidine 5'-phosphate = UMP + CO2
KM in Saccharomyces cerevisiae: 0.0008 mM for 5-Fluoroorotidine 5'-phosphate (wild-type, pH 7.1, 25°C) [Goryanova 2013b]; 0.0014 mM for orotidine 5'-phosphate (wild-type, pH 7.1, 25°C) [Goryanova 2013b]; 0.058 mM for 5-Fluoroorotidine 5'-phosphate (mutant R235A, pH 7.1, 25°C) [Goryanova 2013b]; 1.4 mM for orotidine 5'-phosphate (mutant R235A, pH 7.1, 25°C) [Goryanova 2013b]; kinetic analysis [Richard 2018]; kinetic analysis of wild-type and mutant enzymes with substrates orotidine 5'-phosphate and 5-fluoroorotidine 5'-phosphate, rate and equilibrium constants for the conformational change that traps 5-fluoroorotidine 5'-phosphate at the enzyme active site [Goryanova 2015]; 0.008 mM for 5-Fluoroorotidine 5'-phosphate (pH 7.1, 25°C, wild-type enzyme) [Goryanova 2015]; 0.055 mM for 5-Fluoroorotidine 5'-phosphate (pH 7.1, 25°C, mutant S154A) [Goryanova 2015]; 0.086 mM for 5-Fluoroorotidine 5'-phosphate (pH 7.1, 25°C, mutant S154A/Q215A) [Goryanova 2015]; 0.096 mM for 5-Fluoroorotidine 5'-phosphate (pH 7.1, 25°C, mutant Q215A) [Goryanova 2015]; 0.42 mM for 5-Fluoroorotidine 5'-phosphate (pH 7.1, 25°C, mutant Y217F) [Goryanova 2015]; 0.58 mM for 5-Fluoroorotidine 5'-phosphate (pH 7.1, 25°C, mutant R235A) [Goryanova 2015]; 0.62 mM for 5-Fluoroorotidine 5'-phosphate (pH 7.1, 25°C, mutant Y217A) [Goryanova 2015]; 0.65 mM for 5-Fluoroorotidine 5'-phosphate (pH 7.1, 25°C, mutant Q215A/R235A) [Goryanova 2015]; 0.92 mM for 5-Fluoroorotidine 5'-phosphate (pH 7.1, 25°C, mutant Q215A/Y271F) [Goryanova 2015]; kinetic analysis of wild-type and mutant enzymes with substrate orotidine 5'-phosphate [Goldman 2014]; 0.0014 mM for orotidine 5'-phosphate (pH 7.1, 25°C, wild-type enzyme) [Goldman 2014]; 0.092 mM for orotidine 5'-phosphate (pH 7.1, 25°C, mutant Q215A) [Goldman 2014]; 0.11 mM for orotidine 5'-phosphate (pH 7.1, 25°C, mutant R235A) [Goldman 2014]; 0.11 mM for orotidine 5'-phosphate (pH 7.1, 25°C, mutant Y217F) [Goldman 2014]; 0.29-1.4 mM for orotidine 5'-phosphate (pH 7.1, 25°C, mutant Q215A/Y271F) [Goldman 2014]; 0.35-1.4 mM for orotidine 5'-phosphate (pH 7.1, 25°C, mutant Q215A/R235A) [Goldman 2014]; 2.2-12.9 mM for orotidine 5'-phosphate (pH 7.1, 25°C, mutant Q215A/Y217F/R235A) [Goldman 2014]; 6.1-27.1 mM for orotidine 5'-phosphate (pH 7.1, 25°C, mutant Y217F/R235A) [Goldman 2014]; substrate specificity and kinetic analysis, overview [Reyes 2017]
kcat in Saccharomyces cerevisiae: 5 s-1 for 5-Azaorotidine 5'-phosphate [Shostak 1992]; 9 s-1 for 4-Thioorotidine 5'-phosphate [Shostak 1992]; 19 s-1 for orotidine 5'-phosphate [Shostak 1992]; 570 s-1 for 5-Fluoroorotidine 5'-phosphate [Shostak 1992]; 14-20 s-1 for orotidine 5'-phosphate (pH 7.2, 25°C, not affected by NaCl concentration) [Porter 2000]; very high catalytic proficiency [Rishavy 2000]; 0.0017 s-1 for 2'-deoxyorotidine 5'-phosphate (pH 7.2, 25°C, D37A mutant) [Miller 2001a]; 0.15 s-1 for 2'-deoxyorotidine 5'-phosphate (pH 7.2, 25°C, wild-type enzyme) [Miller 2001a]; 0.16 s-1 for 2'-deoxyorotidine 5'-phosphate (pH 7.2, 25°C, T100A mutant) [Miller 2001a]; 0.9 s-1 for orotidine 5'-phosphate (pH 7.2, 25°C, D37A mutant) [Miller 2001a]; 7.2 s-1 for orotidine 5'-phosphate (pH 7.2, 25°C, T100A mutant) [Miller 2001a]; 44 s-1 for orotidine 5'-phosphate (pH 7.2, 25°C, wild-type enzyme) [Miller 2001a]; high catalytic proficiency [Smiley 1999]; 13 s-1 for orotidine 5'-phosphate (22°C, native ODCase expressed in yeast) [Miller 1999]; 19 s-1 for orotidine 5'-phosphate (22-25°C, pH 7.2, recombinant ODCase expressed in Escherichia coli) [Miller 1999]; 0.00023 s-1 for orotidine 5'-phosphate (below, D96A mutant) [Miller 2001b]; 0.34 s-1 for orotidine 5'-phosphate (K59A mutant) [Miller 2001b]; 41 s-1 for orotidine 5'-phosphate (Q215A mutant) [Miller 2001b]; 44 s-1 for orotidine 5'-phosphate (wild-type enzyme) [Miller 2001b]; 0.000007 s-1 for orotidine 5'-phosphate (pH 7.2, 23°C, mutant enzyme C155S) [Sievers 2005]; 22 s-1 for Orotidine (pH 7.2, 23°C, mutant enzyme C155S) [Sievers 2005]; 0.042 s-1 for orotidine 5'-monophosphate (S154/Q215A mutant) [Barnett 2008]; 0.082 s-1 for orotidine 5'-monophosphate (S154 mutant) [Barnett 2008]; 15 s-1 for orotidine 5'-monophosphate (wild type enzyme) [Barnett 2008]; 21 s-1 for orotidine 5'-monophosphate (Q215A mutant) [Barnett 2008]; 0.52 s-1 for orotidine 5'-phosphate (K59A mutant) [Van Vleet 2008]; 22 s-1 for orotidine 5'-phosphate (wild type enzyme) [Van Vleet 2008]; 29 s-1 for 5-Fluoroorotidine 5'-phosphate (K59A mutant) [Van Vleet 2008]; 242 s-1 for 5-Fluoroorotidine 5'-phosphate (wild type enzyme) [Van Vleet 2008]; 1 s-1 for orotidine 5'-phosphate (mutant R235A, pH 7.1, 25°C, presence of 0.1 M NCl) [Goryanova 2013b]; 15 s-1 for orotidine 5'-phosphate (wild-type, pH 7.1, 25°C, presence of 0.1 M NaCl) [Goryanova 2013b]; 92 s-1 for 5-Fluoroorotidine 5'-phosphate (mutant R235A, pH 7.1, 25°C, presence of 0.1 M NaCl) [Goryanova 2013b]
kcat in Saccharomyces cerevisiae: 95 s-1 for 5-Fluoroorotidine 5'-phosphate (wild-type, pH 7.1, 25°C, presence of 0.1 M NaCl) [Goryanova 2013b]; 4.7 s-1 for 5-Fluoroorotidine 5'-phosphate (pH 7.1, 25°C, mutant Q215A/R235A) [Goryanova 2015]; 6.6 s-1 for 5-Fluoroorotidine 5'-phosphate (pH 7.1, 25°C, mutant S154A/Q215A) [Goryanova 2015]; 8.2 s-1 for 5-Fluoroorotidine 5'-phosphate (pH 7.1, 25°C, mutant Y217A) [Goryanova 2015]; 16 s-1 for 5-Fluoroorotidine 5'-phosphate (pH 7.1, 25°C, mutant S154A) [Goryanova 2015]; 49 s-1 for 5-Fluoroorotidine 5'-phosphate (pH 7.1, 25°C, mutant Q215A/Y271F) [Goryanova 2015]; 92 s-1 for 5-Fluoroorotidine 5'-phosphate (pH 7.1, 25°C, mutant R235A) [Goryanova 2015]; 95 s-1 for 5-Fluoroorotidine 5'-phosphate (pH 7.1, 25°C, wild-type enzyme) [Goryanova 2015]; 190 s-1 for 5-Fluoroorotidine 5'-phosphate (pH 7.1, 25°C, mutant Q215A) [Goryanova 2015]; 430 s-1 for 5-Fluoroorotidine 5'-phosphate (pH 7.1, 25°C, mutant Y217F) [Goryanova 2015]; 0.00048 s-1 for orotidine 5'-phosphate (pH 7.1, 25°C, mutant Q215A/Y217F/R235A) [Goldman 2014]; 0.11 s-1 for orotidine 5'-phosphate (pH 7.1, 25°C, mutant Y217F/R235A) [Goldman 2014]; 0.19-0.2 s-1 for orotidine 5'-phosphate (pH 7.1, 25°C, mutant Q215A/R235A) [Goldman 2014]; 1 s-1 for orotidine 5'-phosphate (pH 7.1, 25°C, mutant R235A) [Goldman 2014]; 4.85 s-1 for orotidine 5'-phosphate (pH 7.1, 25°C, mutant Q215A/Y271F) [Goldman 2014]; 15 s-1 for orotidine 5'-phosphate (pH 7.1, 25°C, wild-type enzyme) [Goldman 2014]; 20 s-1 for orotidine 5'-phosphate (pH 7.1, 25°C, mutant Y217F) [Goldman 2014]; 24 s-1 for orotidine 5'-phosphate (pH 7.1, 25°C, mutant Q215A) [Goldman 2014]
kcat/KM in Saccharomyces cerevisiae: 0.00004 mM-1 s-1 for orotidine 5'-phosphate (mutant Q215A/Y217F/R235A, pH 7.1, 25°C) [Amyes 2012]; 0.0041 mM-1 s-1 for orotidine 5'-phosphate (mutant Y217F/R235A, pH 7.1, 25°C) [Amyes 2012]; 0.013 mM-1 s-1 for orotidine 5'-phosphate (mutant Q215A/R235A, pH 7.1, 25°C) [Amyes 2012]; 0.61 mM-1 s-1 for orotidine 5'-phosphate (mutant R235A, pH 7.1, 25°C) [Amyes 2012]; 2.3 mM-1 s-1 for orotidine 5'-phosphate (mutant Q215A/Y217F, pH 7.1, 25°C) [Amyes 2012]; 3 mM-1 s-1 for 1-(beta-D-erythrofuranosyl)orotic acid (mutant Q215A/Y217F/R235A, pH 7.1, 25°C) [Amyes 2012]; 4.2 mM-1 s-1 for 1-(beta-D-erythrofuranosyl)orotic acid (mutant Q215A/R235A, pH 7.1, 25°C) [Amyes 2012]; 4.6 mM-1 s-1 for 1-(beta-D-erythrofuranosyl)orotic acid (mutant Q215A/Y217F, pH 7.1, 25°C) [Amyes 2012]; 10 mM-1 s-1 for 1-(beta-D-erythrofuranosyl)orotic acid (mutant Y217F/R235A, pH 7.1, 25°C) [Amyes 2012]; 11 mM-1 s-1 for 1-(beta-D-erythrofuranosyl)orotic acid (mutant Q215A, pH 7.1, 25°C) [Amyes 2012]; 12 mM-1 s-1 for 1-(beta-D-erythrofuranosyl)orotic acid (mutant Y217F, pH 7.1, 25°C) [Amyes 2012]; 26 mM-1 s-1 for 1-(beta-D-erythrofuranosyl)orotic acid (wild-type, pH 7.1, 25°C) [Amyes 2012]; 26 mM-1 s-1 for 1-(beta-D-erythrofuranosyl)orotic acid (mutant R235A, pH 7.1, 25°C) [Amyes 2012]; 180 mM-1 s-1 for orotidine 5'-phosphate (mutant Y217F, pH 7.1, 25°C) [Amyes 2012]; 260 mM-1 s-1 for orotidine 5'-phosphate (mutant Q215A, pH 7.1, 25°C) [Amyes 2012]; 11000 mM-1 s-1 for orotidine 5'-phosphate (wild-type, pH 7.1, 25°C) [Amyes 2012, Goryanova 2013b]; 0.91 mM-1 s-1 for orotidine 5'-phosphate (mutant R235A, pH 7.1, 25°C) [Goryanova 2013b]; 160 mM-1 s-1 for 5-Fluoroorotidine 5'-phosphate (mutant R235A, pH 7.1, 25°C) [Goryanova 2013b]; 12000 mM-1 s-1 for 5-Fluoroorotidine 5'-phosphate (wild-type, pH 7.1, 25°C) [Goryanova 2013b]; 0.028 mM-1 s-1 for 5-Fluoroorotidine 5'-phosphate (pH 7.1, 25°C, mutant Q215A/Y217F/R235A) [Goryanova 2015]; 0.82 mM-1 s-1 for 5-Fluoroorotidine 5'-phosphate (pH 7.1, 25°C, mutant Y217F/R235A) [Goryanova 2015]; 7.23 mM-1 s-1 for 5-Fluoroorotidine 5'-phosphate (pH 7.1, 25°C, mutant Q215A/R235A) [Goryanova 2015]; 13.2 mM-1 s-1 for 5-Fluoroorotidine 5'-phosphate (pH 7.1, 25°C, mutant Y217A) [Goryanova 2015]; 53.3 mM-1 s-1 for 5-Fluoroorotidine 5'-phosphate (pH 7.1, 25°C, mutant Q215A/Y271F) [Goryanova 2015]; 76.7 mM-1 s-1 for 5-Fluoroorotidine 5'-phosphate (pH 7.1, 25°C, mutant S154A/Q215A) [Goryanova 2015]; 158.6 mM-1 s-1 for 5-Fluoroorotidine 5'-phosphate (pH 7.1, 25°C, mutant R235A) [Goryanova 2015]
kcat/KM in Saccharomyces cerevisiae: 290.9 mM-1 s-1 for 5-Fluoroorotidine 5'-phosphate (pH 7.1, 25°C, mutant S154A) [Goryanova 2015]; 1023.9 mM-1 s-1 for 5-Fluoroorotidine 5'-phosphate (pH 7.1, 25°C, mutant Y217F) [Goryanova 2015]; 1979 mM-1 s-1 for 5-Fluoroorotidine 5'-phosphate (pH 7.1, 25°C, mutant Q215A) [Goryanova 2015]; 11875 mM-1 s-1 for 5-Fluoroorotidine 5'-phosphate (pH 7.1, 25°C, wild-type enzyme) [Goryanova 2015]; 0.000037-0.00022 mM-1 s-1 for orotidine 5'-phosphate (pH 7.1, 25°C, mutant Q215A/Y217F/R235A) [Goldman 2014]; 0.0041-0.018 mM-1 s-1 for orotidine 5'-phosphate (pH 7.1, 25°C, mutant Y217F/R235A) [Goldman 2014]; 0.014-0.054 mM-1 s-1 for orotidine 5'-phosphate (pH 7.1, 25°C, mutant Q215A/R235A) [Goldman 2014]; 0.91 mM-1 s-1 for orotidine 5'-phosphate (pH 7.1, 25°C, mutant R235A) [Goldman 2014]; 3.4-17 mM-1 s-1 for orotidine 5'-phosphate (pH 7.1, 25°C, mutant Q215A/Y271F) [Goldman 2014]; 180 mM-1 s-1 for orotidine 5'-phosphate (pH 7.1, 25°C, mutant Y217F) [Goldman 2014]; 260 mM-1 s-1 for orotidine 5'-phosphate (pH 7.1, 25°C, mutant Q215A) [Goldman 2014]; 11000 mM-1 s-1 for orotidine 5'-phosphate (pH 7.1, 25°C, wild-type enzyme) [Goldman 2014]; 0.0000003 mM-1 s-1 for Orotate (pH 7.0, 25°C, wild-type enzyme) [Reyes 2017]; 0.00002 mM-1 s-1 for 1-(beta-D-erythrofuranosyl)-orotate (pH 7.0, 25°C, wild-type enzyme) [Reyes 2017]; 0.0001 mM-1 s-1 for orotidine 5'-phosphate (pH 7.0, 25°C, wild-type enzyme) [Reyes 2017]; 0.00014 mM-1 s-1 for 5-Fluoroorotate (pH 7.0, 25°C, wild-type enzyme) [Reyes 2017]
Specific activity in Saccharomyces cerevisiae: 40 µmol/min/mg [Yoshimoto 1978]; 36 µmol/min/mg [Brody 1979]; enzyme assay [Reiter 1984]; 27.2 µmol/min/mg (22°C, native ODCase expressed in yeast) [Miller 1999]; 39.3 µmol/min/mg (22-25°C, pH 7.2, recombinant ODCase expressed in Escherichia coli) [Miller 1999]; 0.00018 µmol/min/mg (below, K93A mutant) [Miller 2001b]; 0.00047 µmol/min/mg (below, D96A muatnt) [Miller 2001b]; 0.00066 µmol/min/mg (below, D91A mutant) [Miller 2001b]; 0.19 µmol/min/mg (K59A mutant) [Miller 2001b]; 84 µmol/min/mg (Q215A mutant) [Miller 2001b]; 90 µmol/min/mg (wild-type enzyme) [Miller 2001b]
Function in Saccharomyces cerevisiae: the phosphodianion gripper loop [Pro202-Val220] is important for catalysis [Goryanova 2015]; the role of flexible loops in enzyme catalysis, important interactions of Gln215, Tyr217, and Arg235 side chains from the phosphodianion gripper loop with the ligand phosphodianion, structure-function analysis, overview. Mechanism by which ionic and hydrogen-bonding interactions of side chains from the gripper loop, and Arg235, with the phosphodianion of OMP, or with HPi, are utilized in stabilization of the transition state for OMPDC-catalyzed decarboxylation of OMP, deprotonation of UMP, and the corresponding reactions of the phosphodianion truncated substrates 1-(beta-D-erythrofuranosyl)orotic acid and FEU, respectively, at a site 10 A distant from the gripper loop [Goldman 2014]; substrate specificity and kinetic analysis, structure-function analysis, detailed overview [Reyes 2017]
Localisation in Saccharomyces cerevisiae: cytosol (exclusively located in) [Reiter 1984]; soluble (recombinant mutant ODCase) [Miller 2001a]
Source tissue in Saccharomyces cerevisiae: commercial preparation [Tsang 2012]
Post-translational modification in Saccharomyces cerevisiae: no posttranslational modifications in recombinant ODCase expressed in Escherichia coli, but presumably in native ODCase from yeast, in which the N-terminus is blocked [Miller 1999]
Variants in Saccharomyces cerevisiae: D91A (mutant with strongly reduced activity, incapable of binding substrate) [Miller 2002]; D96A (active site mutant with increased dissociation constants for various ligands and strongly reduced activity) [Miller 2002]; K59A (active site mutant with increased dissociation constants for various ligands and strongly reduced activity) [Miller 2002]; K93A (mutant with strongly reduced activity, incapable of binding substrate) [Miller 2002]; R235A (active site mutant with increased dissociation constants for various ligands) [Miller 2002]; Y217A (active site mutant with increased dissociation constants for various ligands) [Miller 2002]; K93C (inactive mutant, rescue of the mutant with bromethylamine restores activity) [Rishavy 2000]; D37A (300fold reduced kcat/Km value) [Miller 2001a]; T100A (60fold reduced kcat/Km value) [Miller 2001a]; K93C (absence of Zn2+ in mutant ODCase) [Smiley 1999]; D91A (inactive mutant, reduced activity by 5 orders of magnitude, no substrate binding) [Miller 2001b]; D96A (inactive mutant, reduced kcat-value by more than 5 orders of magnitude, 11fold decrease in the affinity for the substrate in the ground state) [Miller 2001b]; K59A (130fold reduced kcat-value, 900fold increased Km-value) [Miller 2001b]; K93A (inactive mutant, reduced activity by 5 orders of magnitude, no substrate binding) [Miller 2001b]; Q215A (same activity as wild-type enzyme) [Miller 2001b]; C155S (more stable than wild-type enzyme) [Sievers 2005]; D96A/C155S (inactive mutant protein) [Sievers 2005]; C155S (the mutant is more stable than the wild-type enzyme but retains the catalytic properties of the wild-type enzyme) [Lewis 2007]; D91A (inactive mutant) [Callahan 2007]; Q215A (mutant, effect of the mutation of the kinetic parameters for decarboxylation is determined) [Barnett 2008]; S154A (mutant, effect of the mutation of the kinetic parameters for decarboxylation is determined) [Barnett 2008]; S154A/Q215A (mutant, effect of the mutation of the kinetic parameters for decarboxylation is determined) [Barnett 2008]; K59A (mutant) [Van Vleet 2008]; C155S (mutant) [Amyes 2008]; Q215A (2.5% of wild-type activity) [Amyes 2012]; Q215A/R235A (less than 0.1% of wild-type activity) [Amyes 2012]; Q215A/Y217F (less than 0.1% of wild-type activity) [Amyes 2012]; Q215A/Y217F/R235A (effect of the triple mutation on the catalytic activity toward OMP can be ascribed almost entirely to the loss of stabilizing interactions of the three excised side chains with the transition state for decarboxylation) [Amyes 2012]
Variants in Saccharomyces cerevisiae: R235A (less than 0.1% of wild-type activity) [Amyes 2012]; Y217F (1.6% of wild-type activity) [Amyes 2012]; Y217F/R235A (less than 0.1% of wild-type activity) [Amyes 2012]; R235A (mutation results in 12000fold decrease in catalytic efficiency with substrate orotidine 5'-phosphate and 75fold decrease with substrate 5-fluoroorotidine 5'-phosphate. The effect of the R235A mutation on the enzyme-catalyzed deuterium exchange is expressed predominantly as a change in the turnover number kex, whereas the effect on the enzyme-catalyzed decarboxylation of orotidine 5'-phosphate is expressed predominantly as a change in the Michaelis constant Km) [Goryanova 2013b]; Q215A (site-directed mutagenesis) [Richard 2018]; Q215A (site-directed mutagenesis, the mutation results in an about 2.4fold decrease in kcat/Km for decarboxylation of 1-(beta-D-erythrofuranosyl)-orotic acid) [Richard 2018]; Q215A/R235A (site-directed mutagenesis, no dianion activation) [Richard 2018]; Q215A/Y217F/R235A (site-directed mutagenesis, no dianion activation) [Richard 2018]; Q215A/Y217F/R235A (site-directed mutagenesis, triple mutation results in only a 9fold decrease in kcat/Km for decarboxylation of 1-(beta-D-erythrofuranosyl)-orotic acid) [Richard 2018]; R235A (site-directed mutagenesis, the mutation results in an about 2.4fold decrease in kcat/Km for decarboxylation of 1-(beta-D-erythrofuranosyl)-orotic acid) [Richard 2018]; S154A (site-directed mutagenesis) [Richard 2018]; S154A/Q215A (site-directed mutagenesis) [Richard 2018]; Y217F (site-directed mutagenesis, the mutation results in an about 2.4fold decrease in kcat/Km for decarboxylation of 1-(beta-D-erythrofuranosyl)-orotic acid) [Richard 2018]; Y217F/R235A (site-directed mutagenesis, no dianion activation) [Richard 2018]; structure-function analysis of mutant enzymes, compared to the wild-type, overview [Goryanova 2015]; Q215A (site-directed mutagenesis, mutation of a residue in the phosphodianion gripper loop reducing the catalytic efficiency and altering kinetics) [Goryanova 2015]; Q215A/R235A (site-directed mutagenesis, mutation of residues in the phosphodianion gripper loop reducing the catalytic efficiency and altering kinetics, the mutation causes a large decrease in the kinetic parameters for ScOMPDC-catalyzed decarboxylation of OMP, which are limited by the rate of the decarboxylation step, but much smaller decreases in the kinetic parameters for ScOMPDC-catalyzed decarboxylation of 5-fluoroorotidine 5'-phosphate, which are limited by the rate of enzyme conformational changes) [Goryanova 2015]
Variants in Saccharomyces cerevisiae: Q215A/S154A (site-directed mutagenesis, mutation of a residue in the phosphodianion gripper loop reducing the catalytic efficiency and altering kinetics) [Goryanova 2015]; Q215A/Y217F (site-directed mutagenesis, mutation of a residue in the phosphodianion gripper loop reducing the catalytic efficiency and altering kinetics) [Goryanova 2015]; Q215A/Y217F/R235A (site-directed mutagenesis, mutation of a residue in the phosphodianion gripper loop reducing the catalytic efficiency and altering kinetics) [Goryanova 2015]; R235A (site-directed mutagenesis, mutation of a residue in the phosphodianion gripper loop reducing the catalytic efficiency and altering kinetics) [Goryanova 2015]; S154A (site-directed mutagenesis, the stabilizing interactions between the 5-F and neighboring C-6 carbanion are strongly expressed at the rate-determining transition state for decarboxylation of FOMP catalyzed by S154A mutant ScOMPDC) [Goryanova 2015]; Y217A (site-directed mutagenesis, mutation of a residue in the phosphodianion gripper loop reducing the catalytic efficiency and altering kinetics, the Y217A mutation results in large decreases in kcat/Km for ScOMPDC-catalyzed decarboxylation of both orotidine 5'-phosphate and 5-fluoroorotidine 5'-phosphate, because of the comparable effects of this mutation on rate-determining decarboxylation of enzyme-bound OMP and on the rate-determining enzyme conformational change for decarboxylation of 5-fluoroorotidine 5'-phosphate) [Goryanova 2015]; Y217F (site-directed mutagenesis, mutation of a residue in the phosphodianion gripper loop reducing the catalytic efficiency and altering kinetics) [Goryanova 2015]; Y217F/R235A (site-directed mutagenesis, mutation of a residue in the phosphodianion gripper loop reducing the catalytic efficiency and altering kinetics) [Goryanova 2015]
Subunits in Saccharomyces cerevisiae: dimer (2 * 26000, SDS-PAGE) [Yoshimoto 1978]; homodimer (active form, two independently operating active sites per dimer, located at the interface between subunits) [Miller 2002]; dimer (catalytically active form, substrate-induced enzyme dimerization) [Porter 2000]; dimer [Miller 2001a, Miller 2001b, Meza-Avina 2008]; x * 27000, about, recombinant ODCase expressed in Escherichia coli, SDS-PAGE [Miller 1999]; QM/MM enzyme simulations, free enzyme and enzyme bound to 6-hydroxy-UMP, QM/MM and metadynamics, enzyme structure analysis, overview [Wong 2006]
Molecular weight in Saccharomyces cerevisiae: 26000 Da (2 * 26000, SDS-PAGE) [Yoshimoto 1978]; 51000 Da (gel filtration) [Yoshimoto 1978]; 29500 Da (sucrose density gradient centrifugation, at low protein concentration, in absence of ligands that bind at the catalytic site. The enzyme exists as dimer at high protein concentrations) [Bell 1991]; 64000 Da (sucrose density gradient centrifugation, at high protein concentration, in presence of 0.05 mM 6-azauridine 5'-phosphate or 0.002 1-(5'-phospho-beta-D-ribofuranosyl)barbituric acid. The enzyme exists as monomer at low protein concentrations) [Bell 1991]; 27000 Da (x * 27000, about, recombinant ODCase expressed in Escherichia coli, SDS-PAGE) [Miller 1999]
pH optimum in Saccharomyces cerevisiae: 5.5 [Yoshimoto 1978]; 6.9 [Miller 2002]; 8 (assay at) [Smiley 2003]; 6 (assay at) [Cui 1999]; 7.2 (assay at) [Porter 2000, Miller 2001a, Miller 1999, Lewis 2007]; 6.5 (assay at) [Rishavy 2000]; 7 (assay at) [Smiley 1999, Reyes 2017]; 7.1 (activity assay) [Barnett 2008]; 6.5 (measurement of isotope effects) [Van Vleet 2008]; 7.1 (assay at) [Goryanova 2015, Goldman 2014]
Temperature optimum in Saccharomyces cerevisiae: 25 °C (assay at) [Cui 1999, Porter 2000, Rishavy 2000, Miller 2001a, Smiley 1999, Miller 1999, Goryanova 2015, Goldman 2014, Reyes 2017]; 25 °C (activity assay) [Barnett 2008]; 22 °C (measurement of isotope effects at room temperature) [Van Vleet 2008]
Thermal stability in Saccharomyces cerevisiae: 25 °C (half life: 26 min) [Fyfe 1973]; 37 °C (half-life: 10 min. Nucleotide inhibitors stabilize against inactivation at 37°C) [Fyfe 1973]; the recombinant zinc-free ODCase expressed in Escherichia coli is more thermolabile than the zinc-containing ODCase expressed in yeast [Miller 1999]
Stability in Saccharomyces cerevisiae: 1-ribosyloxipurinol 5'-phosphate prevents loss of activity during preincubation in absence of substrate, when the inhibitor concentration is high enough to inhibit the enzyme substantially [Fyfe 1973]; unstable to repeated freezing and thawing [Yoshimoto 1978]; NaCl stabilizes the dimeric active enzyme form [Porter 2000]
Storage in Saccharomyces cerevisiae: 0-4°C, stable in 10 mM potassium phosphate buffer, pH 5.8-7.5, containing 5 mM 2-mercaptoethanol for several weeks [Yoshimoto 1978]; -20°C, 20% glycerol, retention of full activity for more than 2 years [Bell 1991]; 4°C, stable for 16 months [Bell 1991]
Crystal structure in Saccharomyces cerevisiae: orotidine 5'-monophosphate decarboxylase complexed with 1-(5'-phospho-beta-D-ribofuranosyl)barbituric acid [BRENDA reference 4190]; in complex with different ligands, e.g. 6-hydroxyuridine 5'-phosphate [Miller 2002]; complexed with the inhibitor 6-hydroxyuridine 5-phosphate [Miller 2001a]; in complex with 6-hydroxyuridine 5-phosphate [Miller 2001b]; PDB ID 1DQX, free enzyme and enzyme bound to 6-hydroxy-UMP, crystal structure analysis of the enzyme in presence or absence of a potenial transition state analogue, comparison to predicted structure by QM/MM enzyme simulations, overview [Wong 2006]; hanging drop vapor diffusion method, using 100 mM Tris-HCl, pH 8.4, 2.12 M ammonium sulfate (enzyme in complex with 4 and 10) or using 100 mM Tris-HCl, pH 8.4, 1.4 M ammonium sulfate (enzyme in complex with pyrazofurin-5'-monophosphate) [Meza-Avina 2010]; molecular dynamics simulations on X-ray structure of the enzyme in its free form as well as in complex with ligands 1-(5'-phospho-D-ribofuranosyl) barbituric acid, orotidine 5'-monophosphate, and 6-phosphonouridine 5'-monophosphate [Jamshidi 2015]
Cloning in Saccharomyces cerevisiae: ura3 gene, wild-type and mutant ODCase, expression in Escherichia coli SS6130 [Miller 2001a]; ura3 gene expression in Escherichia coli SS6130, expression in yeast [Miller 1999]; wild-type and mutant ODCase, expression in Escherichia coli SS6130 [Miller 2001b]; expression of mutant enzymes C155S and D96A/C155S in Escherichia coli [Sievers 2005]; recombinant expression of His-tagged wild-type and mutant enzymes in Escherichia coli [Richard 2018]; recombinant expression of His6 or His10-tagged wild-type and mutant enzymes in Escherichia coli [Goryanova 2015]
Purification in Saccharomyces cerevisiae: recombinant ODCase expressed in Escherichia coli [Miller 1999]; recombinant wild-type and mutant enzyme [Miller 2001b]; recombinant His-tagged wild-type and mutant enzymes from Escherichia coli by nickel affinity chromatography, tag cleavage with thrombin, and gel filtration [Richard 2018, Goryanova 2015]
Names used in Saccharomyces cerevisiae: ODCase [Lewis 2007, Callahan 2007, Van Vleet 2008, Meza-Avina 2008, Meza-Avina 2010]; OMP decarboxylase [Lewis 2007, Callahan 2007]; orotidine 5-phosphate decarboxylase [Lewis 2007]; orotidine-5-monophosphate decarboxylase [Wong 2006]; Orotidine 5'-monophosphate decarboxylase [Barnett 2008, Van Vleet 2008, Meza-Avina 2008, Richard 2018, Goryanova 2015, Goldman 2014, Reyes 2017]; OMPDC [Amyes 2008, Richard 2018, Goryanova 2015, Goldman 2014, Reyes 2017]; orotidine 5-monophosphate decarboxylase [Amyes 2008]; Orotidine-5'-monophosphate decarboxylase [Meza-Avina 2010]; ScOMPDC [Richard 2018, Goryanova 2015]; URA3 [Richard 2018]

References:
[Fyfe 1973] Fyfe, J.A.; Miller, R.L.; Krenitsky, T.A. Kinetic properties and inhibition of orotidine 5'-phosphate decarboxylase. Effects of some allopurinol metabolites on the enzyme (1973), J. Biol. Chem., 248, 3801-3809.
[Yoshimoto 1978] Yoshimoto, A.; Umezu, K.; Kobayashi, K.; Tomita, K. Orotidylate decarboxylase (yeast) (1978), Methods Enzymol., 51, 74-79.
[Brody 1979] Brody, R.S.; Westheimer, F.H. The purification of orotidine-5'-phosphate decarboxylase from yeast by affinity chromatography (1979), J. Biol. Chem., 254, 4238-4244.
[Reiter 1984] Reiter, S.; Gröbner, W. Orotidine-5'-phosphate decarboxylase (1984), Methods Enzym. Anal. , 3rd Ed. (Bergmeyer, H. U. , ed. ), 4, 338-346.
[Shostak 1992] Shostak, K.; Jones, E. Orotidylate decarboxylase: insights into the catalytic mechanism from substrate specificity studies (1992), Biochemistry, 31, 12155-12161.
[Bell 1991] Bell, J.B.; Jones, M.E. Purification and characterization of yeast orotidine 5'-monophosphate decarboxylase overexpressed from plasmid PGU2 (1991), J. Biol. Chem., 266, 12662-12667.
[BRENDA reference 4190] BRENDA reference 4190 
[Miller 2002] Miller, B.G.; Wolfenden, R. Catalytic proficiency: the unusual case of OMP decarboxylase (2002), Annu. Rev. Biochem., 71, 847-885.
[Smiley 2003] Smiley, J.A.; DelFraino, B.J.; Simpson, B.A. Hydrogen isotope tracing in the reaction of orotidine-5'-monophosphate decarboxylase (2003), Arch. Biochem. Biophys., 412, 267-271.
[Cui 1999] Cui, W.; DeWitt, J.G.; Miller, S.M.; Wu, W. No metal cofactor in orotidine 5'-monophosphate decarboxylase (1999), Biochem. Biophys. Res. Commun., 259, 133-135.
[Porter 2000] Porter, D.J.T.; Short, S.A. Yeast orotidine-5'-phosphate decarboxylase: steady-state and pre-steady-state analysis of the kinetic mechanism of substrate decarboxylation (2000), Biochemistry, 39, 11788-11800.
[Rishavy 2000] Rishavy, M.A.; Cleland, W.W. Determination of the mechanism of orotidine 5'-monophosphate decarboxylase by isotope effects (2000), Biochemistry, 39, 4569-4574.
[Miller 2001a] Miller, B.G.; Butterfoss, G.L.; Short, S.A.; Wolfenden, R. Role of enzyme-ribofuranosyl contacts in the ground state and transition state for orotidine 5'-phosphate decarboxylase: a role for substrate destabilization? (2001), Biochemistry, 40, 6227-6232.
[Smiley 1999] Smiley, J.A.; Saleh, L. Active site probes for yeast OMP decarboxylase: inhibition constants of UMP and thio-substituted UMP analogues and greatly reduced activity toward CMP-6-carboxylate (1999), Bioorg. Chem., 27, 297-306.
[Miller 1999] Miller, B.G.; Smiley, J.A.; Short, S.A.; Wolfenden, R. Activity of yeast orotidine-5'-phosphate decarboxylase in the absence of metals (1999), J. Biol. Chem., 274, 23841-23843.
[Miller 2001b] Miller, B.G.; Snider, M.J.; Wolfenden, R.; Short, S.A. Dissecting a charged network at the active site of orotidine-5'-phosphate decarboxylase (2001), J. Biol. Chem., 276, 15174-15176.
[Sievers 2005] Sievers, A.; Wolfenden, R. The effective molarity of the substrate phosphoryl group in the transition state for yeast OMP decarboxylase (2005), Bioorg. Chem., 33, 45-52.
[Lewis 2007] Lewis, C.A.; Wolfenden, R. Indiscriminate binding by orotidine 5-phosphate decarboxylase of uridine 5-phosphate derivatives with bulky anionic c6 substituents (2007), Biochemistry, 46, 13331-13343.
[Callahan 2007] Callahan, B.P.; Miller, B.G. OMP decarboxylase - An enigma persists (2007), Bioorg. Chem., 35, 465-469.
[Wong 2006] Wong, F.M.; Capule, C.C.; Wu, W. Stability of the 6-carbanion of uracil analogues: mechanistic implications for model reactions of orotidine-5-monophosphate decarboxylase (2006), Org. Lett., 8, 6019-6022.
[Barnett 2008] Barnett, S.A.; Amyes, T.L.; Wood, B.M.; Gerlt, J.A.; Richard, J.P. Dissecting the total transition state stabilization provided by amino acid side chains at orotidine 5-monophosphate decarboxylase: a two-part substrate approach (2008), Biochemistry, 47, 7785-7787.
[Van Vleet 2008] Van Vleet, J.L.; Reinhardt, L.A.; Miller, B.G.; Sievers, A.; Wallace Cleland, W. Carbon isotope effect study on orotidine 5-monophosphate decarboxylase: Support for an anionic intermediate (2008), Biochemistry, 47, 798-803.
[Amyes 2008] Amyes, T.L.; Wood, B.M.; Chan, K.; Gerlt, J.A.; Richard, J.P. Formation and stability of a vinyl carbanion at the active site of orotidine 5-monophosphate decarboxylase: pKa of the C-6 proton of enzyme-bound UMP (2008), J. Am. Chem. Soc., 130, 1574-1575.
[Meza-Avina 2008] Meza-Avina, M.E.; Wei, L.; Buhendwa, M.G.; Poduch, E.; Bello, A.M.; Pai, E.F.; Kotra, L.P. Inhibition of orotidine 5-monophosphate decarboxylase and its therapeutic potential (2008), Mini Rev. Med. Chem., 8, 239-247.
[Meza-Avina 2010] Meza-Avina, M.E.; Wei, L.; Liu, Y.; Poduch, E.; Bello, A.M.; Mishra, R.K.; Pai, E.F.; Kotra, L.P. Structural determinants for the inhibitory ligands of orotidine-5'-monophosphate decarboxylase (2010), Bioorg. Med. Chem., 18, 4032-4041.
[Amyes 2012] Amyes, T.L.; Ming, S.A.; Goldman, L.M.; Wood, B.M.; Desai, B.J.; Gerlt, J.A.; Richard, J.P. Orotidine 5-monophosphate decarboxylase: transition state stabilization from remote protein-phosphodianion interactions (2012), Biochemistry, 51, 4630-4632.
[Goryanova 2013b] Goryanova, B.; Goldman, L.M.; Amyes, T.L.; Gerlt, J.A.; Richard, J.P. Role of a guanidinium cation-phosphodianion pair in stabilizing the vinyl carbanion intermediate of orotidine 5-phosphate decarboxylase-catalyzed reactions (2013), Biochemistry, 52, 7500-7511.
[Tsang 2012] Tsang, W.Y.; Wood, B.M.; Wong, F.M.; Wu, W.; Gerlt, J.A.; Amyes, T.L.; Richard, J.P. Proton transfer from C-6 of uridine 5-monophosphate catalyzed by orotidine 5-monophosphate decarboxylase: formation and stability of a vinyl carbanion intermediate and the effect of a 5-fluoro substituent (2012), J. Am. Chem. Soc., 134, 14580-14594.
[Jamshidi 2015] Jamshidi, S.; Jalili, S.; Rafii-Tabar, H. Study of orotidine 5-monophosphate decarboxylase in complex with the top three OMP, BMP, and PMP ligands by molecular dynamics simulation (2015), J. Biomol. Struct. Dyn., 33, 404-417.
[Richard 2018] Richard, J.P.; Amyes, T.L.; Reyes, A.C. Orotidine 5'-monophosphate decarboxylase probing the limits of the possible for enzyme catalysis (2018), Acc. Chem. Res., 51, 960-969 .
[Goryanova 2015] Goryanova, B.; Goldman, L.M.; Ming, S.; Amyes, T.L.; Gerlt, J.A.; Richard, J.P. Rate and equilibrium constants for an enzyme conformational change during catalysis by orotidine 5'-monophosphate decarboxylase (2015), Biochemistry, 54, 4555-4564 .
[Goldman 2014] Goldman, L.M.; Amyes, T.L.; Goryanova, B.; Gerlt, J.A.; Richard, J.P. Enzyme architecture deconstruction of the enzyme-activating phosphodianion interactions of orotidine 5'-monophosphate decarboxylase (2014), J. Am. Chem. Soc., 136, 10156-10165 .
[Reyes 2017] Reyes, A.C.; Amyes, T.L.; Richard, J.P. Enzyme architecture Erection of active orotidine 5'-monophosphate decarboxylase by substrate-induced conformational changes (2017), J. Am. Chem. Soc., 139, 16048-16051 .